Ortholog: spectinomycin phosphotransferase
KEGG ortholog K18844
Symbol: aph, spcN

## Functional classification
- KEGG Orthology (KO) > Brite Hierarchies > Protein families: signaling and cellular processes > Antimicrobial resistance genes
- Antimicrobial resistance genes > Gene variants > Aminoglycoside resistance genes > O-Phosphotransferases

## References
- Suter TM et al. Isolation of a gene encoding a novel spectinomycin phosphotransferase from Legionella pneumophila. Antimicrob Agents Chemother 41:1385-8 (1997) PMID:9174205
- Lyutzkanova D et al. A spectinomycin resistance determinant from the spectinomycin producer Streptomyces flavopersicus. Microbiology 143 ( Pt 7):2135-43 (1997) PMID:9245803
